Target: PDCD6
Organism: Homo sapiens
Identifier: O75340
Protein name: Programmed cell death protein 6

Regulation collected from pathway and interaction resources:
MAP3K5 (Mitogen-activated protein kinase kinase kinase 5) activates PDCD6 [HPRD, PhosphoPoint, Wang; PMID 12372597]
Signalling regulators without a cited paper, each activates PDCD6: RAF1 [Wang]
Binding partners, no direction known: ANXA11 [ELM, HINT, HPRD, InnateDB, IntAct, Lit-BM-17, SPIKE; PMID 11883939, 12445460, 18256029, 25910212, 25416956, 31515488, 16189514]; ANXA7 [ELM, HPRD; PMID 12445460]; CFTR [HINT, SPIKE; PMID 17110338, 26618866, 17145710]; CPNE1 [HPRD, SPIKE; PMID 12522145, 16189514]; CPNE4 [HPRD, SPIKE; PMID 12522145, 16189514]; FAS [Cui2007, HPRD, Lit-BM-17, SPIKE; PMID 11606059, 16189514]; HEBP2 [HINT, HPRD, HuRI, IntAct, SPIKE; PMID 27784779, 35271311, 16189514, 25416956, 32296183]; MAPK1IP1L [HPRD, SPIKE; PMID 16189514]; PDCD6 [DIP, HINT, HPRD, IntAct, Lit-BM-17; PMID 18940611, 18997320, 20691033, 25667979, 27784779, 16189514, 21988832, 25416956]; PDCD6IP [DIP, ELM, HINT, HPRD, IntAct, Lit-BM-17, SPIKE; PMID 18940611, 10200558, 14999017, 19143629, 23924735, 9880530, 11883939, 12034747, 17196169, 18256029, 35271311, 31515488, 16189514]; PEF1 [HINT, HPRD, HuRI, IntAct, Lit-BM-17, SPIKE; PMID 27716508, 33961781, 35120648, 35271311, 11278427, 16189514, 21988832, 25416956, 32296183, 17145710]; PLSCR3 [ELM, IntAct, Lit-BM-17; PMID 18256029]; SEC31A [ELM, HINT, IntAct, Lit-BM-17; PMID 16957052, 17196169, 18256029, 20834162, 25667979, 27716508, 32878247, 35120648, 35271311]; SH3KBP1 [HPRD, SPIKE; PMID 10858458, 16189514]; VPS37C [HuRI, IntAct; PMID 25416956, 32296183]

Intercellular roles and location: intracellular